Pathway: CTP biosynthesis via de novo pathway
Organism: Rhodococcus opacus (strain B4)

Class: Pyrimidine metabolism

Sub-pathway: CTP from UDP
Step 2 of 2: CTP synthase, gene pyrG (ROP_06640), UniProt C1ASX9, EC 6.3.4.2
  UTP + L-glutamine + ATP + H2O = CTP + L-glutamate + ADP + phosphate + 2 H(+) [RHEA:26426]
  L-glutamine + H2O = L-glutamate + NH4(+) [RHEA:15889]
  UTP + NH4(+) + ATP = CTP + ADP + phosphate + 2 H(+) [RHEA:16597]
  Regulation: Allosterically activated by GTP, when glutamine is the substrate; GTP has no effect on the reaction when ammonia is the substrate. The allosteric effector GTP functions by stabilizing the protein conformation that binds the tetrahedral intermediate(s) formed during glutamine hydrolysis. Inhibited by the product CTP, via allosteric rather than competitive inhibition.
  Function: Catalyzes the ATP-dependent amination of UTP to CTP with either L-glutamine or ammonia as the source of nitrogen. Regulates intracellular CTP levels through interactions with the four ribonucleotide triphosphates.
  Evidence for the pathway: by sequence model
